Module M56.33: carbohydrate transport
Escherichia coli str. K-12 substr. MG1655, Abasy Atlas

Enriched processes: carbohydrate transport (GO:0008643, q = 7.6e-03); D-ribose catabolic process (GO:0019303, q = 1.4e-04); hypoxanthine biosynthetic process (GO:0046101, q = 3.4e-02)
Method: natural decomposition of the regulatory network into locally independent modules

Genes:
- add: adenosine deaminase
- rbsA: ribose ABC transporter - putative ATP binding subunit
- rbsB: ribose ABC transporter - putative periplasmic binding protein
- rbsC: ribose ABC transporter - membrane subunit
- rbsD: ribose pyranase
- rbsK: ribokinase
- rbsR: RbsR DNA-binding transcriptional dual regulator
